Natural product based sensitization of GBM
Natural products: a hope for glioblastoma patients. Raghupathy Vengoji, et al. Oncotarget. 2018 Apr 24;9(31):22194-22219. PMC5955138, F1

RTKs activate Ras/Raf/MAPK signaling cascade to increase GBM cell proliferation. The RTK/PI3K/AKT signaling pathway inhibits apoptosis by phosphorylating the pro-apoptotic protein BAD resulting in its cytoplasmic sequestration to inhibit cytochrome-C release from mitochondria. It also inactivates the transcription factor FOXO1 by phosphorylation, resulting in inactivation of pro-apoptotic proteins and cell survival. Natural products resveratrol and eckol attenuate both the Ras/Raf and PI3K/AKT signaling pathways, inhibit cell proliferation, induce apoptosis and also eradicate GBM CSCs; Korean natural medicine recipe, MSC500 decreases CSCs population by decreasing the aldehyde dehydrogenase (ALDH) activity and downregulated the expression of ABC transporters (ABCG2 and ABCB5). Moreover, natural products especially resveratrol and Withaferin A increased the TMZ sensitivity by downregulating MGMT expression. Zataria multiflora hydroalcoholic extract and tetrandrine significantly increased the radiosensitivity of the GBM cell lines. RTK, receptor tyrosine kinase; MAP, mitogen- activated protein kinase; CSCs, cancer stem cells; PTEN, phosphatase and tensin homolog; MGMT, O6-methylguanine-DNA methyl transferase; PI (4,5)P2, phosphatidylinositol-4,5-bisphosphate; PI(1,4,5) P3 - phosphatidylinositol-3,4,5-trisphosphate. Dotted arrow indicates expected effects.

Text mining of the figure suggests these Homo sapiens genes: PTEN, MGMT, BAD, FOXO1, MDM2
